Organism: Homo sapiens
Source: CORUM
Cell line: HEK293T cells
Purification: coimmunoprecipitation
Reference: PMID 21555462

Subunits (2):
- WWTR1 (WW domain containing transcription regulator 1): WW domain-containing transcription regulator protein 1
- YWHAQ (tyrosine 3-monooxygenase/tryptophan 5-monooxygenase activation protein theta): 14-3-3 protein theta

Complex: WWTR1-YWHAQ complex
The authors did not mention which 14-3-3 protein was used.
Synonyms: TAZ-14-3-3 complex
Functions: DNA-templated transcription; hippo signaling
